adenosine nucleotides degradation I

Organisms with evidence: Glycine max, Arabidopsis thaliana, Camellia sinensis, Catharanthus roseus, Lupinus luteus, Solanum tuberosum
Source: PlantCyc 17.0

Steps:
1. H+ + AMP + H2O => IMP + ammonium (EC 3.5.4.17, 3.5.4.6; AMP-DEAMINASE-RXN)
   enzyme: AMP deaminase [Catharanthus roseus], gene not recorded; inhibited by GTP
   enzyme: AMP deaminase [Arabidopsis thaliana], encoded by AT2G38280
2. IMP + H2O + NAD+ <=> XMP + NADH + H+ (EC 1.1.1.205; IMP-DEHYDROG-RXN)
   enzyme: IMP dehydrogenase [Glycine max], gene not recorded; located in plastid; evidence: PMID 11566360. Note: The cDNA encoding inosine monophosphate dehydrogenase (IMPDH) catalyzing the oxidation of inosine monophosphate (IMP) to xanthosine monophosphate (XMP) was isolated from nodules of Glycine max, recombinantly expressed in E. coli, and characterized. The cloned cDNA restored IMPDH activity in an E. coli mutant strain.
3. XMP + H2O => xanthosine + phosphate (EC 3.1.3.5; XMPXAN-RXN)
   no enzyme is linked to this step in the database
4. xanthosine + H2O => D-ribofuranose + xanthine (EC 3.2.2.1; RXN0-363)
   enzyme: xanthosine nucleosidase [Arabidopsis thaliana], encoded by URH1 (AT2G36310); evidence: PMID 21235647, 19293370. Note: Uridine ribohydrolase, a critical enzyme for uridine degradation, has only been recently cloned from Arabidopsis An in vitro assay with the recombinant protein revealed that uridine is the preferred substrate CITS: [19293370]|.. xanthosine was also somewhat favored with a maximal catalytic activity only about 6-fold lower than for uridine. Inosine was hydrolyzed at a much lower rate, and adenosine was even less effective as a substrate. NSH1/URH1 can also act on methyluridine. Cytidine was not metabolized as a substrate. Arabidopsis NSH1 over-expression mutants have an increased capability to degrade imported uridine. miRNA- repressed mutants had decreased ability to degrade uridine.
   enzyme: xanthosine nucleosidase [Lupinus luteus], gene not recorded. Note: A partially purified purine nucleosidase from yellow lupin had hydrolytic activity towards inosine, adenosine, guanosine and xanthosine. The highest enzymatic specificity was towards inosine.
5. IMP + H2O => inosine + phosphate (EC 3.1.3.99, 3.1.3.5; RXN-7607)
   enzyme: 5'-nucleotidase [Solanum tuberosum], gene not recorded; activated by Cu2+, Mg2+; inhibited by adenosine (noncompetitive), 3',5'-cyclic GMP (competitive), cyclic-AMP (competitive), phosphate; evidence: PMID 235999. Note: The potato 5'-nucleotidase has a wide range of substrate specificity. Among those tested, 5'-GMP, 5'-AMP, 3'-AMP, and 5'-IMP are all comparatively good substrates, whereas, ADP, ATP, 2'-AMP and 3'-GMP are poor substrates. In general, purine nucleotides are better substrates than pyrimidine nucleotides. The enzyme is activated by a wide variety of divalent cations. With 5'-GMP as substrate, the effectiveness of activation was Mg2+ > Cu2+, Co2+ > Zn2+ > Fe2+ > Mn2+ > Ni2+. The reaction products, nucleosides and phosphate, are inhibitory. The enzyme is competitively inhibited by cyclic nucleotides. The Ki for cAMP is 3.4 uM, and 0.8 uM for cGMP.
   follows step 1
6. inosine + H2O => D-ribofuranose + hypoxanthine (EC 3.2.2.2; INOSINE-NUCLEOSIDASE-RXN)
   enzyme: inosine nucleosidase [Arabidopsis thaliana], encoded by NSH2 (AT1G05620); located in cytosol; evidence: PMID 21235647. Note: NSH2 appears to act as an inosine-specific purine nucleosidase. Attempts to express it in a heterologous system for enzymatic characterization failed, but, overexpression of the NSH2 gene in Arabidopsis thaliana led to more than a doubling of the inosine hydrolysis activity. No other pyrimidine or purine tested in hydrolysis assays appeared to be used as substrates. Transient over-expression of a GFP-tagged version of NSH2 in onion epidermal cells indicates that this enzyme localizes to the cytoplasm. Transcript expression analyses reveal an increase in NSH2 levels in older leaves suggesting that this protein may play a role in purine catabolic processes during leaf senescence.
   enzyme: inosine nucleosidase [Arabidopsis thaliana], encoded by URH1 (AT2G36310); evidence: PMID 21235647, 19293370. Note: Uridine ribohydrolase, a critical enzyme for uridine degradation, has only been recently cloned from Arabidopsis An in vitro assay with the recombinant protein revealed that uridine is the preferred substrate CITS: [19293370]|.. xanthosine was also somewhat favored with a maximal catalytic activity only about 6-fold lower than for uridine. Inosine was hydrolyzed at a much lower rate, and adenosine was even less effective as a substrate. NSH1/URH1 can also act on methyluridine. Cytidine was not metabolized as a substrate. Arabidopsis NSH1 over-expression mutants have an increased capability to degrade imported uridine. miRNA- repressed mutants had decreased ability to degrade uridine.
   enzyme: inosine nucleosidase [Arabidopsis thaliana], encoded by NSH3 (AT5G18860); located in extracellular space, cell wall (sensu Viridiplantae); evidence: PMID 21235647. Note: NSH3 is a extracellular purine nucleosidase that appears to catalyze the hydrolysis of inosine and adenosine [PMID 21235647, 14595688, 15769804]. Although its function has not been confirmed through in vitro assays, the inosine and adenosine hydrolase activities observed in the Arabidopsis thaliana apoplast are almost completely lost in plants lacking NSH3. The enzymatic activity observed in wild type apoplasts yielded a tenfold lower maximal catalytic activity with adenosine than with inosine. Nevertheless, NSH3 may be involved in the salvage of extracellular adenosine created through extracellular ATP signaling. Consistent with that hypothesis, NSH3 transcript levels rise in response to jasmonic acid and wounding, two stimuli that may be linked to extracellular purine metabolism.
   enzyme: inosine nucleosidase [Lupinus luteus], gene not recorded. Note: A partially purified purine nucleosidase from yellow lupin had hydrolytic activity towards inosine, adenosine, guanosine and xanthosine. The highest enzymatic specificity was towards inosine.
7. hypoxanthine + NAD+ + H2O => xanthine + NADH + H+ (EC 1.17.1.4; RXN-7682)
   enzyme: hypoxanthine dehydrogenase [Arabidopsis thaliana], encoded by AT4G34890; inhibited by p-hydroxymercuribenzoate, allopurinol, potassium cyanide. Note: Arabidopsis has two xanthine dehydrogenase genes, AtXDH1 and AtXDH2 that are tandemly duplicated and highly homologous. Both genes are ubiquitously expressed, with AtXDH1 showing altered transcript level in response to aging, senescence, salt and cold stress, and ABA treatment. Both proteins contain a N-terminal domain for binding of two iron-sulfur clusters of the [2Fe-2S] type, followed by a FAD/NAD binding domain, and a C-terminal Moco binding domain. Heterologous expression and characterization of AtXDH1 indicated it is a strict dehydrogenase, not an oxidase. NAD+ but not molecular oxygen acted as the electron acceptor. The enzyme efficiently catalyzes the oxidation of both hypoxanthine and xanthine.
   enzyme: xanthine dehydrogenase [Arabidopsis thaliana], encoded by AT4G34890. Note: Arabidopsis has two xanthine dehydrogenase genes, AtXDH1 (At4G34890) and AtXDH2 (At4G34900) that are tandemly duplicated and highly homologous. Both genes are ubiquitously expressed, with AtXDH1 showing altered transcript level in response to aging, senescence, salt and cold stress, and ABA treatment. Both proteins contain a N-terminal domain for binding of two iron-sulfur clusters of the [2Fe-2S] type, followed by a FAD/NAD binding domain, and a C-terminal Moco binding domain. Heterologous expression and characterization of AtXDH1 indicated it is a strict dehydrogenase, not an oxidase. NAD+ but not molecular oxygen acted as the electron acceptor. The enzyme efficiently catalyzes the oxidation of both hypoxanthine and xanthine.
8. xanthine + NAD+ + H2O <=> urate + NADH + H+ (EC 1.17.1.4; RXN0-901)
   enzyme: xanthine dehydrogenase [Glycine max], gene not recorded; evidence: PMID 6960807
   enzyme: xanthine dehydrogenase [Arabidopsis thaliana], encoded by AT4G34890; inhibited by allopurinol, potassium cyanide, p-hydroxymercuribenzoate. Note: Arabidopsis has two xanthine dehydrogenase genes, AtXDH1 and AtXDH2 that are tandemly duplicated and highly homologous. Both genes are ubiquitously expressed, with AtXDH1 showing altered transcript level in response to aging, senescence, salt and cold stress, and ABA treatment. Both proteins contain a N-terminal domain for binding of two iron-sulfur clusters of the [2Fe-2S] type, followed by a FAD/NAD binding domain, and a C-terminal Moco binding domain. Heterologous expression and characterization of AtXDH1 indicated it is a strict dehydrogenase, not an oxidase. NAD+ but not molecular oxygen acted as the electron acceptor. The enzyme efficiently catalyzes the oxidation of both hypoxanthine and xanthine.
   enzyme: xanthine dehydrogenase [Arabidopsis thaliana], encoded by AT4G34890. Note: Arabidopsis has two xanthine dehydrogenase genes, AtXDH1 (At4G34890) and AtXDH2 (At4G34900) that are tandemly duplicated and highly homologous. Both genes are ubiquitously expressed, with AtXDH1 showing altered transcript level in response to aging, senescence, salt and cold stress, and ABA treatment. Both proteins contain a N-terminal domain for binding of two iron-sulfur clusters of the [2Fe-2S] type, followed by a FAD/NAD binding domain, and a C-terminal Moco binding domain. Heterologous expression and characterization of AtXDH1 indicated it is a strict dehydrogenase, not an oxidase. NAD+ but not molecular oxygen acted as the electron acceptor. The enzyme efficiently catalyzes the oxidation of both hypoxanthine and xanthine.
   follows step 4

Genes (5): AT2G38280, URH1, NSH2, NSH3, AT4G34890

Identifier: PWY-6596
Pathway class: Adenosine Nucleotide Degradation
Part of: purine nucleotides degradation I (plants)
Expected taxonomic range: Embryophyta
References: PMID 6573870, 14726515, 9414545, 11566360, 6960807, 14725335

Summary:
General Background The distinction between nucleoside degradation and salvage is not always straight forward. A general rule is that degradation pathways start with the nucleotide forms and convert them to simpler forms, eventually leading to complete mineralization, while salvage pathways start with either the nucleoside or the free base form, and convert those to the nucleotide forms. Nucleotide recycling is achieved by a combination of both types - a nucleotide is partially degraded via a degradation pathway, but the products are shuttled into a salvage pathway rather then towrds complete mineralization. About This Pathway In most plants, purine nucleotides are completely degraded to CO2 and ammonia via the ureides S-allantoin and allantoate. This degradation proceeds via the intermediates xanthine and urate. The initial step of AMP degradation is the conversion of AMP to IMP, which is converted to xanthine in two alternative routes, via xanthosine or hypoxanthine. The product of this pathway, urate, is converted to to S-allantoin as described in urate degradation to allantoin. The plant pathway is very similar to that found in mammals. However, mammals do not have the enzyme guanosine deaminase (EC 3.5.4.15) [PMID 14725335] (see purine nucleotides degradation II (aerobic)).
